Organism: Brucella anthropi (strain ATCC 49188 / DSM 6882 / CCUG 24695 / JCM 21032 / LMG 3331 / NBRC 15819 / NCTC 12168 / Alc 37) (Ochrobactrum anthropi)

Sub-pathway: malonyl-CoA from acetyl-CoA
Step 1 of 1: Acetyl-coenzyme A carboxylase carboxyl transferase subunit alpha, gene accA (Oant_0906), UniProt A6WXC3, EC 2.1.3.15
  N(6)-carboxybiotinyl-L-lysyl-[protein] + acetyl-CoA = N(6)-biotinyl-L-lysyl-[protein] + malonyl-CoA [RHEA:54728]
  Location: Cytoplasm
  Evidence for the pathway: by sequence model
Step 1 of 1: Acetyl-coenzyme A carboxylase carboxyl transferase subunit beta, gene accD (Oant_0813), UniProt A6WX31, EC 2.1.3.15
  N(6)-carboxybiotinyl-L-lysyl-[protein] + acetyl-CoA = N(6)-biotinyl-L-lysyl-[protein] + malonyl-CoA [RHEA:54728]
  Location: Cytoplasm
  Evidence for the pathway: by sequence model

Pathway: malonyl-CoA biosynthesis (lipid metabolism) in Brucella anthropi (strain ATCC 49188 / DSM 6882 / CCUG 24695 / JCM 21032 / LMG 3331 / NBRC 15819 / NCTC 12168 / Alc 37) (Ochrobactrum anthropi).
